# LYS006
Type: synthetic organic

Targets:
- Leukotriene A4 hydrolase [LTA4H] (inhibitor, inhibition; pIC50 8.7; human)
- Leukotriene A4 hydrolase [LTA4H] (inhibitor, inhibition, selective; pIC50 8.4; human; PMID 33592148)